Biosynthetic production pathway of some diarylheptanoids in Curcuma longa
Heterologous Production of Curcuminoids. J. L. Rodrigues, et al. Microbiol Mol Biol Rev. 2015 Mar;79(1):39-60. PMC4402967, F2

Biosynthetic production pathway of some diarylheptanoids in Curcuma longa. CST, coumaroyl shikimate transferase; CS3′H, p-coumaroyl 5-O-shikimate 3′-hydroxylase; CCoAOMT, caffeoyl-CoA O-methyltransferase.
